EC 1.14.19.16: linoleoyl-lipid Delta(12) conjugase (11E,13Z-forming)

Class: Oxidoreductases (EC 1.-.-.-) > Acting on paired donors, with incorporation or reduction of molecular oxygen. The oxygen incorporated need not be derived from O2 (EC 1.14.-.-) > With oxidation of a pair of donors resulting in the reduction of molecular oxygen to two molecules of water (EC 1.14.19.-)
Reaction catalysed:
- a (9Z,12Z)-octadecadienoyl-containing glycerolipid + 2 Fe(II)-[cytochrome b5] + O2 + 2 H(+) = a (9Z,11E,13Z)-octadeca-9,11,13-trienoyl-containing glycerolipid + 2 Fe(III)-[cytochrome b5] + 2 H2O
Rhea reactions: a (9Z,12Z)-octadecadienoyl-containing glycerolipid + 2 Fe(II)-[cytochrome b5] + O2 + 2 H(+) = a (9Z,11E,13Z)-octadeca-9,11,13-trienoyl-containing glycerolipid + 2 Fe(III)-[cytochrome b5] + 2 H2O (RHEA:46532)
Comments:
- The enzyme, characterized from the plants Punica granatum (pomegranate) and Trichosanthes kirilowii (Mongolian snake-gourd), converts a single cis double bond at position 12 of linoleate incorporated into phosphatidylcholine into conjugated 11-trans and 13-cis double bonds. cf. EC 1.14.19.33.
Pathways recorded on its proteins:
- Lipid metabolism; polyunsaturated fatty acid biosynthesis (2)

Swiss-Prot proteins (2 in 2 organisms):
- Punica granatum (Pomegranate): FADX (Q84UB8)
- Trichosanthes kirilowii (Chinese snake gourd) (Chinese cucumber): FAC (Q84UC0)
